POP7 (SGD:S000000371)
Organism: Saccharomyces cerevisiae S288C
Type: Gene Ontology causal activity model

Annotated activities:
- POP7 has RNA binding; input RPR1 [direct assay: PMID 26135751]
- POP7 has RNA binding; input NME1 [direct assay: PMID 26135751]
- POP7 acts in tRNA processing [mutant phenotype: PMID 9620854]
- POP7 acts in intronic box C/D snoRNA processing [direct assay: PMID 18713869]
- POP7 acts in rRNA processing [mutant phenotype: PMID 9620854]
- POP7 acts in nuclear-transcribed mRNA catabolic process, RNase MRP-dependent (input CLB2) [direct assay: PMID 14729943]
Other statements:
- POP7 (contributes to ribonuclease MRP activity) [direct assay: PMID 9620854]
- POP7 (contributes to ribonuclease P activity) [direct assay: PMID 9620854]
- POP7 (part of nucleolar ribonuclease P complex) [direct assay: PMID 9620854]
- POP7 (part of ribonuclease MRP complex) [mutant phenotype: PMID 9618478]
- POP7 (part of telomerase holoenzyme complex) [direct assay: PMID 27156450]